Pathway figure: Transgenic Mouse Models to Study the Development and Maintenance of the Adrenal Cortex
Paper: Transgenic Mouse Models to Study the Development and Maintenance of the Adrenal Cortex. Nour Abou Nader, et al. Int J Mol Sci. 2022 Nov;23(22):14388. PMC9693478, F3
Text mining of the figure suggests these Homo sapiens genes: WNT2B, RSPO3, WNT4, MC2R, MRAP, EZH2, AXIN2, ZNRF3, SFRP2, FRZB, SMO, SHH, CTNNB1

Caption: Development, maintenance, and establishment of zonation in the mice definitive adrenal cortex: (A) Schematics model for the definitive cortex maintenance. A WNT/SHH double-paracrine mechanism is needed to ensure proper development and maintenance of the adrenal cortex. Capsular stem cells regulate WNT pathway activation in the progenitor zG cells by secreting RSPO3, which in turn induces the clearance from the cell membrane of the WNT signaling inhibitor ZNRF3 and its subsequent degradation. This leads to an increase in canonical WNT signaling in the subcapsular progenitor and it promotes their proliferation (and subsequent differentiation into steroidogenic zG cells). Capsular WNT2B could be the main ligand responsible for the maintenance of the adrenal cortex (as WNT4 expressed in the zG appears to be more important for the differentiation of the steroidogenic zG cells). SHH secreted by the zG progenitor cells promotes the activation of GLI1 in the capsular stem cells and, consequently, their proliferation. Before puberty, both the capsular stem cells and subcapsular progenitor cells contribute to the maintenance of the adrenal cortex. After puberty, both the capsular stem cells and subcapsular progenitor cells contribute to the maintenance of the adrenal cortex in female. In male, only the subcapsular progenitor cells contribute to the maintenance of the adrenal cortex. (B) Schematics model for adrenal cortex zonation. Capsular and subcapsular WNTs and RSPO3 secretion create a gradient of WNT/CTNNB1 activity throughout the upper cortex. Elevated WNT/CTNNB1 activity drives steroidogenic zG cells differentiation and inhibits differentiation of zG cells into zF. PDE2A (whose transcription is positively regulated by CTNNB1) could be involved in the inhibition of PKA signaling in the zG by degrading cAMP. Moderate/low WNT/CTNNB1 favors the differentiation of zG cells into zF cells and the proliferation of zF cells. Binding of ACTH to its receptor promotes the activation of PKA signaling and antagonizes WNT signaling. Potential expression of FRZB or SFRP2 in the zF could also contribute to the inhibition of WNT signaling in the zF. PKA signaling is also optimized by adrenocortical cell programming by EZH2, which inhibits the transcription of Pde7b, Pde3a and Pde1b.
